# STAT5A (signal transducer and activator of transcription 5A)

Organism: Homo sapiens
Source: OmniPath curated transcription factor targets

Targets, with the resources that list them (25):
- ESR1 (estrogen receptor 1): CollecTRI, DoRothEA, ExTRI, HOCOMOCO, KEGG, RegNetwork, TFactS, TRED, TRRUST; PMID 11682624, 11682625, 11731618, 22201800
- IL2 (interleukin 2): CollecTRI, ExTRI, KEGG, KEGG-MEDICUS; PMID 10022878, 11435608, 17182565, 17911616, 22854263, 24550509, 24587342, 7479881 and 4 more
- IRF5 (interferon regulatory factor 5): CollecTRI, SIGNOR; PMID 25506346
- CEL (carboxyl ester lipase): CollecTRI, DoRothEA, RegNetwork, TRED, TRRUST; PMID 9841868
- HRH1 (histamine receptor H1): CollecTRI, DoRothEA, ExTRI, TRRUST; PMID 24535227
- IGF1 (insulin like growth factor 1): ARACNe-GTEx, CollecTRI, DoRothEA, DoRothEA-A, ExTRI, HOCOMOCO, HTRI, HTRIdb, KEGG, KEGG-MEDICUS, ReMap, RegNetwork, SIGNOR, TFactS, TRED; PMID 10050749, 14532269, 15677453, 17509524, 18276757, 19920132, 20372799, 20378540 and 2 more
- PIM1 (Pim-1 proto-oncogene, serine/threonine kinase): CollecTRI, DoRothEA, DoRothEA-A, ExTRI, GEREDB, KEGG, KEGG-MEDICUS, RegNetwork, SIGNOR, TRED; PMID 11564778, 14695224, 15498859, 16146838
- STK11 (serine/threonine kinase 11): CollecTRI, DoRothEA, TRRUST; PMID 24913037
- TMEM37 (transmembrane protein 37): KEGG
- SOCS2 (suppressor of cytokine signaling 2): CollecTRI, ExTRI, SIGNOR, TFactS; PMID 12468433, 16293640, 22291912
- BCL2L1 (BCL2 like 1): CollecTRI, DoRothEA, DoRothEA-A, ExTRI, KEGG, KEGG-MEDICUS, RegNetwork, SIGNOR, TFactS, TRED, TRRUST; PMID 10428030, 10428780, 10435632, 10727459, 10964754, 10979976, 11731240, 11756417 and 6 more
- BCL6 (BCL6 transcription repressor): ARACNe-GTEx, CollecTRI, DoRothEA, ExTRI, GEREDB, NTNU.Curated, TFactS, TRRUST; PMID 15711548, 16819511, 20124477, 20498019, 23716595
- SOCS3 (suppressor of cytokine signaling 3): CollecTRI, ExTRI, SIGNOR, TFactS; PMID 10359822, 11713228, 12198248, 12468433, 15778369, 17609438, 19115200, 21397011
- SUMO1 (small ubiquitin like modifier 1): CollecTRI, DoRothEA, TRRUST; PMID 22723377
- DNMT3A (DNA methyltransferase 3 alpha): CollecTRI, SIGNOR; PMID 26059451
- SLCO1B3 (solute carrier organic anion transporter family member 1B3): CollecTRI, ExTRI, NTNU.Curated, SIGNOR; PMID 15840840
- CCND1 (cyclin D1): CollecTRI, DoRothEA, ExTRI, KEGG, NTNU.Curated, RegNetwork, TFactS, TRED, TRRUST; PMID 10064602, 14645506, 15885880, 16155412, 18024957, 18927468, 19426693, 20372799 and 3 more
- IFNG (interferon gamma): CollecTRI, CytReg, DoRothEA, ExTRI, RegNetwork, TRED, TRRUST; PMID 12759422, 15528362, 7796811, 7875295, 9831114
- RAD51 (RAD51 recombinase): CollecTRI, DoRothEA, ExTRI, GEREDB, SIGNOR, TFactS; PMID 12024032, 15626738, 16398215
- PIM2 (Pim-2 proto-oncogene, serine/threonine kinase): CollecTRI, KEGG, KEGG-MEDICUS, SIGNOR; PMID 15769897, 16146838
- SP1 (Sp1 transcription factor): CollecTRI, DoRothEA, TRRUST; PMID 17922009
- CDKN2B (cyclin dependent kinase inhibitor 2B): CollecTRI, DoRothEA, ExTRI, TRRUST; PMID 21038417, 22723377
- CISH (cytokine inducible SH2 containing protein): CollecTRI, DoRothEA, ExTRI, GEREDB, HOCOMOCO, KEGG, SIGNOR, TFactS; PMID 11696536, 11713228, 15769897, 15778369, 16125365, 17001312, 19036881, 9129017
- CSN2 (casein beta): CollecTRI, DoRothEA, ExTRI, KEGG, NTNU.Curated, RegNetwork, TFactS, TRED, TRRUST; PMID 10358045, 10418993, 10471471, 10732325, 10834938, 10993888, 11158330, 11167825 and 38 more
- CCND2 (cyclin D2): CollecTRI, DoRothEA, ExTRI, HOCOMOCO, KEGG, RegNetwork, TFactS, TRED, TRRUST; PMID 11160217, 12586844, 14660677, 15509806, 22723377
